Methanogenesis: B12 cofactor synthesis in Methanothermobacter marburgensis str. Marburg
Subsystem of Casini2022 - Methanothermobacter marburgensis Marburg (BioModels MODEL2211290003), a genome-scale metabolic model of Methanothermobacter marburgensis str. Marburg. It holds 21 reactions and 20 genes.

- Sirohydrochlorin + Cobalt ion, Co2+_c <=> Cobalt-sirohydrochlorin, Cobalt-factor II + 2 Intracellular proton, H+_c in the cytosol. CbiX: Sirohydrochlorin cobalt chelatase (EC 4.99.1.3), encoded by ISG34_08800.
- Cobalt-sirohydrochlorin, Cobalt-factor II + S-Adenosyl-L-methionine, SAM + reduced ferredoxin + 2 Intracellular proton, H+_c <=> Cobalt-precorrin 3 + S-Adenosyl-L-homocysteine, SAH + oxidized ferredoxin in the cytosol. CbiL: cobalt-precorrin-2 C(20)-methyltransferase (EC 2.1.1.151), encoded by ISG34_08575.
- Cobalt-precorrin 3 + S-Adenosyl-L-methionine, SAM <=> Cobalt-precorrin 4 + S-Adenosyl-L-homocysteine, SAH in the cytosol. CbiH: Precorrin-3B C17 methylase (EC 2.1.1.131), encoded by ISG34_08835.
- S-Adenosyl-L-methionine, SAM + Cobalt-precorrin 4 <=> S-Adenosyl-L-homocysteine, SAH + Cobalt-precorrin 5A + Intracellular proton, H+_c in the cytosol. CbiF: Precorrin-4 methylase (EC 2.1.1.271), encoded by ISG34_04855.
- Cobalt-precorrin 5B + S-Adenosyl-L-methionine, SAM <=> Cobalt-precorrin 6A + S-Adenosyl-L-homocysteine, SAH in the cytosol. CbiD: Precorrin-6A synthase (EC 2.1.1.195), encoded by ISG34_05920.
- Cobalt-precorrin 6B + S-Adenosyl-L-methionine, SAM <=> Cobalt-precorrin 7 + S-Adenosyl-L-homocysteine, SAH + CO2 in the cytosol. CbiT: Cobalt-precorrin-6Y C(15)-methyltransferase (EC 2.1.1.196), encoded by ISG34_02965.
- S-Adenosyl-L-methionine, SAM + Cobalt-precorrin 7 => S-Adenosyl-L-homocysteine, SAH + Cobalt-precorrin 8X + Intracellular proton, H+_c in the cytosol. CbiE: Cobalt precorrin 7 methyltransferase decarboxylase (EC 2.1.1.289), encoded by ISG34_00490.
- Cobalt-precorrin 8X + 2 Intracellular proton, H+_c => Cobyrinate in the cytosol. CbiC: Precorrin-8X methylmutase (EC 5.4.99.60), encoded by ISG34_03360.
- Cobyrinate + 2 L-Glutamine + 2 ATP + 2 H2O => cob(II)yrinate a,c-diamide + 2 L-Glutamate + 2 ADP + 2 Phosphate + 2 Intracellular proton, H+_c in the cytosol. CbiA: Cobyrinic acid a,c-diamide synthase, Cob(II)yrinate a,c-diamide synthase (glutamine-hydrolysing) (EC 6.3.5.11), encoded by ISG34_00230.
- NADH + 2 cob(II)yrinate a,c-diamide => Intracellular proton, H+_c + NAD+ + 2 Cob(I)yrinate a,c diamide in the cytosol. Cob(II)yrinic acid a,c-diamide reductase (EC 2.5.1.17), no gene assigned.
- ATP + Cob(I)yrinate a,c diamide => Inorganic triphosphate + Adenosyl cobyrinate diamide, Adenosylcob(III)yrinic acid a,c-diamide in the cytosol. Cob(I)yrinic acid a,c-diamide adenosyltransferase (EC 2.5.1.17), no gene assigned.
- 4 ATP + 4 L-Glutamine + 4 H2O + Adenosyl cobyrinate diamide, Adenosylcob(III)yrinic acid a,c-diamide => 4 ADP + 4 L-Glutamate + 4 Intracellular proton, H+_c + 4 Phosphate + Adenosyl cobyrinate hexaamide in the cytosol. CbiP: Adenosylcobyric acid synthase (glutamine-hydrolysing) (EC 6.3.5.10), encoded by ISG34_05815.
- ATP + Adenosyl cobyrinate hexaamide + D-1-Aminopropan-2-ol O-phosphate => Adenosyl cobinamide phosphate + ADP + Intracellular proton, H+_c + Phosphate in the cytosol. CbiB: Cobalamin biosynthesis protein (EC 6.3.1.10), encoded by ISG34_08865.
- Adenosyl cobinamide phosphate + Guanosine 5'-triphosphate => Adenosine-GDP-cobinamide + Diphosphate in the cytosol. CobU: Adenosyl cobinamide phosphate guanyltransferase (EC 2.7.7.62), encoded by ISG34_07580.
- Adenosine-GDP-cobinamide + N1-(5-Phospho-alpha-D-ribosyl)-5-hydroxybenzimidazole <=> Guanosine 5'-monophosphate + 4 Intracellular proton, H+_c + Coalpha-[alpha-(5-hydroxybenzimidazolyl)]-Cobeta-adenosylcobamide 5'-phosphate in the cytosol. CobS: Adenosylcobalamin phosphate synthase, Cobalamin-5-phosphate synthase (EC 2.7.8.26), encoded by ISG34_07385.
- Coalpha-[alpha-(5-hydroxybenzimidazolyl)]-Cobeta-adenosylcobamide 5'-phosphate + H2O <=> Phosphate + Adenosylcobalamin-HBI in the cytosol. CobC(Z): Adenosylcobalamin 5' phosphate phosphatase (EC 3.1.3.73), encoded by ISG34_07380.
- Cobalt-precorrin 5A + H2O <=> Cobalt-precorrin 5B + Acetaldehyde + Intracellular proton, H+_c in the cytosol. CbiG: Cobalamin biosynthesis protein, Cobalt precorrin 5a deacetylation (EC 3.7.1.12), encoded by ISG34_08860.
- Cobalt-precorrin 6A + NADPH + Intracellular proton, H+_c <=> Cobalt-precorrin 6B + NADP+, coenzyme II in the cytosol. CbiJ: Precorrin-6X reductase (EC 1.3.1.54), encoded by ISG34_06840.
- NADH + S-Adenosyl-L-methionine, SAM + 5-amino-1-(5-phospho-D-ribosyl)imidazole <=> NAD+ + Ammonia + formate + 5-hydroxybenzimidazole + Phosphate + Intracellular proton, H+_c + 5'-Deoxyadenosine, 5'-da + L-Methionine in the cytosol. BzaAB:5-hydroxybenzimidazole synthase (EC 4.1.99.23), encoded by ISG34_00630 and ISG34_00800.
- Nicotinate D-ribonucleotide + 5-hydroxybenzimidazole <=> Intracellular proton, H+_c + nicotinate, 3-pyridinecarboxylic acid + N1-(5-Phospho-alpha-D-ribosyl)-5-hydroxybenzimidazole in the cytosol. CobT: Nicotinate-nucleotide 5-hydroxybenzimidazole phosphoribosyltransferase (EC 2.4.2.21), encoded by ISG34_00070.
- ATP + L-Threonine => CO2 + D-1-Aminopropan-2-ol O-phosphate + ADP in the cytosol. CobD: L threonine kinase/L threonine phosphate decarboxylase, encoded by ISG34_00855.

Genes: ISG34_08800, ISG34_08575, ISG34_08835, ISG34_04855, ISG34_08860, ISG34_05920, ISG34_06840, ISG34_02965, ISG34_00490, ISG34_03360, ISG34_00230, ISG34_05815, ISG34_00855, ISG34_08865, ISG34_07580, ISG34_00630, ISG34_00800, ISG34_00070, ISG34_07385, ISG34_07380